POTEKP (Homo sapiens): relations recorded in Comparative Toxicogenomics Database

POTEKP is affected by (-)-epigallocatechin 3-gallate [PMID 31195006]; 2-methylcholine [PMID 21179406]; caffeine [PMID 31195006]; calcium dichloride [PMID 25824407]; chloropicrin [PMID 28476498]; dopamine [PMID 24675778]; methyl methanesulfonate [PMID 23649840]; ribonucleotide; tetrahydropalmatine [PMID 20109541]; thapsigargin [PMID 22378314]; tunicamycin [PMID 22378314].